Relations between molecules in a Homo sapiens pathway from NCI Pathway Interaction Database (part 2 of 3).
Pathway Commons derived these pairs by rule from the database's reactions. Any PMIDs belong to those reactions, and may not test the pair.

Each of KIRREL1, NPHS1, NPHS2 changes the state of ARFGAP1 [PMID 1708307, 8125934, 8316840, 8903320, 9115251, 9388229 and 14 more]; CALM1, CALM2, CALM3 [PMID 1708307, 8125934, 8316840, 8903320, 9115251, 9398617 and 16 more]; CHN2 [PMID 1708307, 8125934, 8316840, 8903320, 9115251, 9398617 and 14 more]; HRAS [PMID 1379346, 1708307, 7637786, 7684828, 7828890, 8125934 and 44 more]; KRAS [PMID 1708307, 8125934, 8316840, 8903320, 9115251, 9398617 and 16 more]; NFATC2 [PMID 1708307, 8125934, 8316840, 8903320, 9115251, 9398617 and 14 more]; NRAS [PMID 1379346, 1708307, 8125934, 8316840, 8903320, 9115251 and 24 more]; PRKCA [PMID 1708307, 8125934, 8316840, 8319594, 8486706, 8903320 and 22 more]; PRKCB, PRKCG [PMID 1708307, 8125934, 8316840, 8319594, 8903320, 9115251 and 16 more]; PRKCD [PMID 1708307, 7935392, 8125934, 8316840, 8319594, 8903320 and 20 more]; PRKCE [PMID 1708307, 7737351, 8125934, 8316840, 8319594, 8486706 and 20 more]; PRKCH [PMID 1708307, 8125934, 8316840, 8319594, 8903320, 9115251 and 14 more]; PRKCQ [PMID 1708307, 3919143, 8125934, 8316840, 8319594, 8903320 and 20 more]; PRRT2 [PMID 1708307, 8125934, 8316840, 8903320, 9115251, 9398617 and 15 more]; RASGRP1 [PMID 1708307, 8125934, 8316840, 8903320, 9115251, 9398617 and 15 more]; RASGRP2 [PMID 1708307, 8125934, 8316840, 8903320, 9115251, 9398617 and 15 more]; RRAS [PMID 1708307, 8125934, 8316840, 8903320, 9115251, 9228027 and 22 more]; TRPC3 [PMID 1708307, 8125934, 8316840, 8903320, 9115251, 9398617 and 14 more].
KRAS changes the state of ABI1 [PMID 1652056, 7982920, 8052307, 9029085, 9307042, 9593664 and 38 more]; ABI2, WASF1 [PMID 1652056, 7982920, 8052307, 9029085, 9307042, 9593664 and 25 more]; ADAP1 [PMID 1652056, 7982920, 8052307, 9029085, 9307042, 9593664 and 24 more]; AKT1 [PMID 1652056, 7637810, 7982920, 8052307, 8524413, 8617294 and 63 more]; AKT2, AKT3 [PMID 1652056, 7982920, 8052307, 9029085, 9307042, 9512493 and 24 more]; APC, ARHGEF4 [PMID 1652056, 7982920, 8052307, 9029085, 9307042, 9593664 and 24 more]; ARAP3 [PMID 1652056, 7982920, 8052307, 9029085, 9307042, 9593664 and 24 more]; ARF6 [PMID 1652056, 7982920, 8052307, 9029085, 9307042, 9593664 and 27 more]; BRK1, CYFIP2, NCKAP1 [PMID 1652056, 7982920, 8052307, 9029085, 9307042, 9593664 and 35 more]; BTK, ITK [PMID 1652056, 7982920, 8052307, 9029085, 9307042, 9326591 and 24 more]; CYTH1 [PMID 1652056, 7982920, 8052307, 9029085, 9072969, 9307042 and 25 more]; CYTH2 [PMID 1652056, 7982920, 8052307, 9029085, 9072969, 9307042 and 27 more]; CYTH3 [PMID 1652056, 7982920, 8052307, 9029085, 9072969, 9307042 and 28 more]; DOK1 [PMID 1652056, 7982920, 8052307, 9029085, 9307042, 9593664 and 25 more]; EPS8, SOS1 [PMID 1652056, 7982920, 8052307, 9029085, 9307042, 9593664 and 29 more]; GAB1 [PMID 1652056, 7982920, 8052307, 9029085, 9307042, 9593664 and 28 more]; GSN [PMID 1652056, 7982920, 8052307, 8744948, 9029085, 9307042 and 24 more]; HRAS [PMID 1549362, 1652056, 2116237, 2121370, 2833817, 7637787 and 55 more]; MTOR [PMID 1652056, 7982920, 8052307, 9029085, 9307042, 9593664 and 28 more]; PDPK1 [PMID 1652056, 7982920, 8052307, 9029085, 9307042, 9593664 and 25 more]; PIK3CA [PMID 1652056, 7982920, 8052307, 9029085, 9307042, 9593664 and 23 more]; RAC1 [PMID 1652056, 7627555, 7982920, 8052307, 9029085, 9307042 and 67 more]; SGK1 [PMID 1652056, 7982920, 8052307, 9029085, 9307042, 9593664 and 25 more]; VAV2 [PMID 1652056, 7982920, 8052307, 9029085, 9307042, 9438848 and 25 more]; WASF2 [PMID 1652056, 7982920, 8052307, 9029085, 9307042, 9593664 and 34 more].
LAT changes the state of ABI1 [PMID 1652056, 7982920, 8052307, 9029085, 9307042, 9593664 and 38 more]; ABI2, WASF1 [PMID 1652056, 7982920, 8052307, 9029085, 9307042, 9593664 and 25 more]; ADAP1 [PMID 1652056, 7982920, 8052307, 9029085, 9307042, 9593664 and 24 more]; AKT1 [PMID 1652056, 7637810, 7982920, 8052307, 8524413, 8617294 and 63 more]; AKT2, AKT3 [PMID 1652056, 7982920, 8052307, 9029085, 9307042, 9512493 and 24 more]; APC, ARHGEF4 [PMID 1652056, 7982920, 8052307, 9029085, 9307042, 9593664 and 24 more]; ARAP3 [PMID 1652056, 7982920, 8052307, 9029085, 9307042, 9593664 and 24 more]; ARF6 [PMID 1652056, 7982920, 8052307, 9029085, 9307042, 9593664 and 27 more]; ARFGAP1 [PMID 1708307, 8125934, 8316840, 8903320, 9115251, 9388229 and 15 more]; BRK1, CYFIP2, NCKAP1 [PMID 1652056, 7982920, 8052307, 9029085, 9307042, 9593664 and 35 more]; BTK, ITK [PMID 1652056, 7518558, 7982920, 8052307, 8629002, 8630736 and 29 more]; CALM1, CALM2, CALM3 [PMID 1708307, 8125934, 8316840, 8903320, 9115251, 9398617 and 17 more]; CHN2 [PMID 1708307, 8125934, 8316840, 8903320, 9115251, 9398617 and 15 more]; CYTH1 [PMID 1652056, 7982920, 8052307, 9029085, 9072969, 9307042 and 25 more]; CYTH2 [PMID 1652056, 7982920, 8052307, 9029085, 9072969, 9307042 and 27 more]; CYTH3 [PMID 1652056, 7982920, 8052307, 9029085, 9072969, 9307042 and 28 more]; DOK1 [PMID 1652056, 7982920, 8052307, 9029085, 9307042, 9593664 and 25 more]; EPS8, SOS1 [PMID 1652056, 7982920, 8052307, 9029085, 9307042, 9593664 and 29 more]; GAB1 [PMID 1652056, 7982920, 8052307, 9029085, 9307042, 9593664 and 28 more]; GSN [PMID 1652056, 7982920, 8052307, 8744948, 9029085, 9307042 and 24 more]; HRAS [PMID 1371879, 1377053, 1379346, 1549362, 1569084, 1652056 and 202 more]; KRAS [PMID 1371879, 1377053, 1569084, 1708307, 1721591, 1898771 and 118 more]; MTOR [PMID 1652056, 7982920, 8052307, 9029085, 9307042, 9593664 and 27 more]; NFATC2 [PMID 1708307, 8125934, 8316840, 8903320, 9115251, 9398617 and 15 more]; NRAS [PMID 1371879, 1377053, 1379346, 1569084, 1708307, 1721591 and 126 more]; PDPK1 [PMID 1652056, 7982920, 8052307, 9029085, 9307042, 9593664 and 25 more]; PIK3CA [PMID 1652056, 7982920, 8052307, 9029085, 9307042, 9593664 and 23 more]; PRKCA [PMID 1708307, 7612269, 8034732, 8125934, 8316840, 8319594 and 29 more]; PRKCB [PMID 1708307, 7612269, 8034732, 8125934, 8316840, 8319594 and 23 more]; PRKCD [PMID 1708307, 7499357, 7612269, 7935392, 8034732, 8125934 and 37 more].
Each of LAT, LCP2 changes the state of PRKCE [PMID 1708307, 7612269, 7737351, 8034732, 8125934, 8316840 and 28 more]; PRKCG [PMID 1708307, 8125934, 8316840, 8319594, 8903320, 9115251 and 17 more]; PRKCH [PMID 1708307, 8125934, 8316840, 8319594, 8903320, 9115251 and 15 more]; PRKCQ [PMID 1708307, 3919143, 7612269, 8034732, 8125934, 8316840 and 30 more]; PRRT2 [PMID 1708307, 8125934, 8316840, 8903320, 9115251, 9398617 and 16 more]; RAC1 [PMID 1652056, 7627555, 7982920, 8052307, 8990121, 9029085 and 84 more]; RASGRP1 [PMID 1708307, 7612269, 8034732, 8125934, 8316840, 8903320 and 24 more]; RASGRP2 [PMID 1708307, 7612269, 8034732, 8125934, 8316840, 8903320 and 24 more]; RRAS [PMID 1708307, 8125934, 8316840, 8903320, 9115251, 9228027 and 23 more]; SGK1 [PMID 1652056, 7982920, 8052307, 9029085, 9307042, 9593664 and 25 more]; TRPC3 [PMID 1708307, 7612269, 8034732, 8125934, 8316840, 8903320 and 22 more]; VAV2 [PMID 1652056, 7982920, 8052307, 9029085, 9307042, 9438848 and 25 more]; WASF2 [PMID 1652056, 7982920, 8052307, 9029085, 9307042, 9593664 and 34 more].
LCK changes the state of ABI1 [PMID 1374684, 1381348, 1652056, 2466336, 2833705, 7543144 and 163 more]; ABI2, WASF1 [PMID 1374684, 1381348, 1652056, 2466336, 2833705, 7543144 and 151 more]; ADAP1 [PMID 1652056, 7982920, 8052307, 9029085, 9307042, 9593664 and 24 more]; AKT1 [PMID 1374684, 1381348, 1652056, 2466336, 2833705, 7543144 and 186 more]; AKT2 [PMID 1374684, 1381348, 1652056, 2466336, 2833705, 7543144 and 152 more]; AKT3 [PMID 1374684, 1381348, 1652056, 2466336, 2833705, 7543144 and 147 more]; APC, ARHGEF4 [PMID 1652056, 7982920, 8052307, 9029085, 9307042, 9593664 and 24 more]; ARAP3 [PMID 1652056, 7982920, 8052307, 9029085, 9307042, 9593664 and 24 more]; ARF6 [PMID 1652056, 7982920, 8052307, 9029085, 9307042, 9593664 and 27 more]; ARFGAP1 [PMID 1708307, 8125934, 8316840, 8903320, 9115251, 9388229 and 14 more]; BRK1, CYFIP2, NCKAP1, WASF2 [PMID 1374684, 1381348, 1652056, 2466336, 2833705, 7543144 and 159 more]; BTK [PMID 1374684, 1381348, 1652056, 1708307, 2466336, 2833705 and 166 more]; CALM1, CALM2, CALM3 [PMID 1708307, 1883394, 8125934, 8316840, 8903320, 9115251 and 31 more]; CHN2 [PMID 1708307, 8125934, 8316840, 8903320, 9115251, 9398617 and 17 more]; CYTH1 [PMID 1652056, 7982920, 8052307, 9029085, 9072969, 9307042 and 25 more]; CYTH2 [PMID 1652056, 7982920, 8052307, 9029085, 9072969, 9307042 and 27 more]; CYTH3 [PMID 1652056, 7982920, 8052307, 9029085, 9072969, 9307042 and 28 more]; DOK1 [PMID 1652056, 7982920, 8052307, 9029085, 9307042, 9593664 and 26 more]; EPS8 [PMID 1652056, 7982920, 8052307, 9029085, 9307042, 9593664 and 29 more]; GAB1 [PMID 1374684, 1381348, 1652056, 2466336, 2833705, 7543144 and 147 more]; GSN [PMID 1652056, 7982920, 8052307, 8744948, 9029085, 9307042 and 24 more]; HRAS [PMID 1379346, 1460037, 1532814, 1549362, 1652056, 1708307 and 110 more]; ITK [PMID 1374684, 1381348, 1652056, 2466336, 2833705, 7524075 and 162 more]; KRAS [PMID 1460037, 1532814, 1708307, 8125934, 8316840, 8903320 and 21 more]; MTOR [PMID 1652056, 7982920, 8052307, 9029085, 9307042, 9593664 and 27 more]; NFATC2 [PMID 1708307, 1883394, 8125934, 8316840, 8903320, 9115251 and 32 more]; NRAS [PMID 1379346, 1460037, 1532814, 1708307, 8125934, 8316840 and 29 more]; PDPK1 [PMID 1374684, 1381348, 1652056, 2466336, 2833705, 7543144 and 146 more]; PIK3CA [PMID 1652056, 7544353, 7629060, 7982920, 8034624, 8034711 and 38 more]; PRKCA [PMID 1708307, 1883394, 8125934, 8316840, 8319594, 8486706 and 37 more].
LCK changes the state of PRKCB [PMID 1708307, 1883394, 7737351, 8125934, 8316840, 8319594 and 34 more]; PRKCD [PMID 1708307, 1883394, 7935392, 8125934, 8316840, 8319594 and 38 more]; PRKCE [PMID 1708307, 7737351, 8125934, 8316840, 8319594, 8486706 and 20 more]; PRKCG [PMID 1708307, 1883394, 8125934, 8316840, 8319594, 8903320 and 31 more]; PRKCH [PMID 1708307, 8125934, 8316840, 8319594, 8903320, 9115251 and 14 more]; PRKCQ [PMID 1708307, 3919143, 8125934, 8316840, 8319594, 8903320 and 24 more]; PRRT2 [PMID 1708307, 1883394, 8125934, 8316840, 8903320, 9115251 and 30 more]; RAC1 [PMID 1374684, 1381348, 1652056, 2466336, 2833705, 7543144 and 207 more]; RASGRP1 [PMID 1708307, 8125934, 8316840, 8903320, 9115251, 9398617 and 15 more]; RASGRP2 [PMID 1708307, 1883394, 8125934, 8316840, 8903320, 9115251 and 30 more]; RRAS [PMID 1708307, 7997267, 8125934, 8316840, 8903320, 9032297 and 26 more]; SGK1 [PMID 1652056, 7982920, 8052307, 9029085, 9307042, 9593664 and 25 more]; SOS1 [PMID 1374684, 1381348, 1652056, 1708307, 2466336, 2833705 and 177 more]; TRPC3 [PMID 1708307, 8125934, 8316840, 8903320, 9115251, 9398617 and 14 more]; VAV2 [PMID 1374684, 1381348, 1652056, 1708307, 2466336, 2833705 and 163 more].
LCP2 changes the state of ABI1 [PMID 1652056, 7982920, 8052307, 9029085, 9307042, 9593664 and 38 more]; ABI2, WASF1 [PMID 1652056, 7982920, 8052307, 9029085, 9307042, 9593664 and 25 more]; ADAP1 [PMID 1652056, 7982920, 8052307, 9029085, 9307042, 9593664 and 24 more]; AKT1 [PMID 1652056, 7637810, 7982920, 8052307, 8524413, 8617294 and 63 more]; AKT2, AKT3 [PMID 1652056, 7982920, 8052307, 9029085, 9307042, 9512493 and 24 more]; APC, ARHGEF4 [PMID 1652056, 7982920, 8052307, 9029085, 9307042, 9593664 and 24 more]; ARAP3 [PMID 1652056, 7982920, 8052307, 9029085, 9307042, 9593664 and 24 more]; ARF6 [PMID 1652056, 7982920, 8052307, 9029085, 9307042, 9593664 and 27 more]; ARFGAP1 [PMID 1708307, 8125934, 8316840, 8903320, 9115251, 9388229 and 15 more]; BRK1, CYFIP2, NCKAP1 [PMID 1652056, 7982920, 8052307, 9029085, 9307042, 9593664 and 35 more]; BTK, ITK [PMID 1652056, 7518558, 7982920, 8052307, 8629002, 8630736 and 29 more]; CALM1, CALM2, CALM3 [PMID 1708307, 8125934, 8316840, 8903320, 9115251, 9398617 and 17 more]; CHN2 [PMID 1708307, 8125934, 8316840, 8903320, 9115251, 9398617 and 15 more]; CYTH1 [PMID 1652056, 7982920, 8052307, 9029085, 9072969, 9307042 and 25 more]; CYTH2 [PMID 1652056, 7982920, 8052307, 9029085, 9072969, 9307042 and 27 more]; CYTH3 [PMID 1652056, 7982920, 8052307, 9029085, 9072969, 9307042 and 28 more]; DOK1 [PMID 1652056, 7982920, 8052307, 9029085, 9307042, 9593664 and 25 more]; EPS8, SOS1 [PMID 1652056, 7982920, 8052307, 9029085, 9307042, 9593664 and 29 more]; GAB1 [PMID 1652056, 7982920, 8052307, 9029085, 9307042, 9593664 and 28 more]; GSN [PMID 1652056, 7982920, 8052307, 8744948, 9029085, 9307042 and 24 more]; HRAS [PMID 1379346, 1549362, 1652056, 1708307, 2116237, 2121370 and 106 more]; KRAS [PMID 1708307, 8125934, 8316840, 8903320, 9115251, 9398617 and 17 more]; MTOR [PMID 1652056, 7982920, 8052307, 9029085, 9307042, 9593664 and 27 more]; NFATC2 [PMID 1708307, 8125934, 8316840, 8903320, 9115251, 9398617 and 15 more]; NRAS [PMID 1379346, 1708307, 8125934, 8316840, 8903320, 9115251 and 25 more]; PDPK1 [PMID 1652056, 7982920, 8052307, 9029085, 9307042, 9593664 and 25 more]; PIK3CA [PMID 1652056, 7982920, 8052307, 9029085, 9307042, 9593664 and 23 more]; PRKCA [PMID 1708307, 7612269, 8034732, 8125934, 8316840, 8319594 and 29 more]; PRKCB [PMID 1708307, 7612269, 8034732, 8125934, 8316840, 8319594 and 23 more]; PRKCD [PMID 1708307, 7499357, 7612269, 7935392, 8034732, 8125934 and 37 more].
LYN changes the state of ARFGAP1 [PMID 1319997, 1708307, 2558572, 3144974, 8125934, 8316840 and 21 more]; CALM1, CALM2, CALM3 [PMID 1319997, 1708307, 2558572, 3144974, 8125934, 8316840 and 23 more]; CHN2 [PMID 1319997, 1708307, 2558572, 3144974, 8125934, 8316840 and 21 more]; DOCK2 [PMID 18662984]; HRAS [PMID 1319997, 1371879, 1377053, 1379346, 1569084, 1708307 and 150 more]; KRAS [PMID 1319997, 1371879, 1377053, 1569084, 1708307, 1721591 and 130 more]; NFATC2 [PMID 1319997, 1708307, 2558572, 3144974, 8125934, 8316840 and 21 more]; NRAS [PMID 1319997, 1371879, 1377053, 1379346, 1569084, 1708307 and 134 more]; PRKCA [PMID 1319997, 1334462, 1708307, 2196173, 2558572, 3144974 and 38 more]; PRKCB [PMID 1319997, 1334462, 1708307, 2196173, 2558572, 3144974 and 32 more]; PRKCD [PMID 1319997, 1334462, 1708307, 2196173, 2558572, 3144974 and 47 more]; PRKCE [PMID 1319997, 1334462, 1708307, 2196173, 2558572, 3144974 and 37 more]; PRKCG [PMID 1319997, 1708307, 2558572, 3144974, 8125934, 8316840 and 23 more]; PRKCH [PMID 1319997, 1708307, 2558572, 3144974, 8125934, 8316840 and 21 more]; PRKCQ [PMID 1319997, 1334462, 1708307, 2196173, 2558572, 3144974 and 39 more]; PRRT2 [PMID 1319997, 1708307, 2558572, 3144974, 8125934, 8316840 and 22 more]; RASGRP1 [PMID 1319997, 1334462, 1708307, 2196173, 2558572, 3144974 and 33 more]; RASGRP2 [PMID 1319997, 1334462, 1708307, 2196173, 2558572, 3144974 and 33 more]; RRAS [PMID 1319997, 1708307, 2558572, 3144974, 8125934, 8316840 and 29 more]; TRPC3 [PMID 1319997, 1334462, 1708307, 2196173, 2558572, 3144974 and 31 more].
MTG1 changes the state of ARRB1, ARRB2, CXCL8 [PMID 8702597, 9726994, 10196223, 10347185, 10623425, 12411301 and 3 more]; CXCR2 [PMID 8702597, 9726994, 10196223, 10623425, 12411301, 12626541 and 2 more]; DOCK2 [PMID 18662984]; PLCB1, PLCB2, PLCB3 [PMID 1328213, 8316840, 12039967].
NRAS changes the state of ABI1 [PMID 1652056, 7982920, 8052307, 9029085, 9307042, 9593664 and 38 more]; ABI2, WASF1 [PMID 1652056, 7982920, 8052307, 9029085, 9307042, 9593664 and 25 more]; ADAP1 [PMID 1652056, 7982920, 8052307, 9029085, 9307042, 9593664 and 24 more]; AKT1 [PMID 1652056, 7637810, 7982920, 8052307, 8524413, 8617294 and 63 more]; AKT2, AKT3 [PMID 1652056, 7982920, 8052307, 9029085, 9307042, 9512493 and 24 more]; APC, ARHGEF4 [PMID 1652056, 7982920, 8052307, 9029085, 9307042, 9593664 and 24 more]; ARAP3 [PMID 1652056, 7982920, 8052307, 9029085, 9307042, 9593664 and 24 more]; ARF6 [PMID 1652056, 7982920, 8052307, 9029085, 9307042, 9593664 and 27 more]; BRK1, CYFIP2, NCKAP1 [PMID 1652056, 7982920, 8052307, 9029085, 9307042, 9593664 and 35 more]; BTK, ITK [PMID 1652056, 7982920, 8052307, 9029085, 9307042, 9326591 and 24 more]; CYTH1 [PMID 1652056, 7982920, 8052307, 9029085, 9072969, 9307042 and 25 more]; CYTH2 [PMID 1652056, 7982920, 8052307, 9029085, 9072969, 9307042 and 27 more]; CYTH3 [PMID 1652056, 7982920, 8052307, 9029085, 9072969, 9307042 and 28 more]; DOK1 [PMID 1652056, 7982920, 8052307, 9029085, 9307042, 9593664 and 25 more]; EPS8, SOS1 [PMID 1652056, 7982920, 8052307, 9029085, 9307042, 9593664 and 29 more]; GAB1 [PMID 1652056, 7982920, 8052307, 9029085, 9307042, 9593664 and 28 more]; GSN [PMID 1652056, 7982920, 8052307, 8744948, 9029085, 9307042 and 24 more]; HRAS [PMID 1549362, 1652056, 2116237, 2121370, 2833817, 7637787 and 55 more]; MTOR [PMID 1652056, 7982920, 8052307, 9029085, 9307042, 9593664 and 27 more]; PDPK1 [PMID 1652056, 7982920, 8052307, 9029085, 9307042, 9593664 and 25 more]; PIK3CA [PMID 1652056, 7982920, 8052307, 9029085, 9307042, 9593664 and 23 more]; RAC1 [PMID 1652056, 7627555, 7982920, 8052307, 9029085, 9307042 and 67 more]; SGK1 [PMID 1652056, 7982920, 8052307, 9029085, 9307042, 9593664 and 25 more]; VAV2 [PMID 1652056, 7982920, 8052307, 9029085, 9307042, 9438848 and 25 more]; WASF2 [PMID 1652056, 7982920, 8052307, 9029085, 9307042, 9593664 and 34 more].
PDGFB changes the state of ABI1 [PMID 1374684, 1381348, 1652056, 2466336, 2833705, 7543144 and 163 more]; ABI2, WASF1 [PMID 1374684, 1381348, 1652056, 2466336, 2833705, 7543144 and 151 more]; ADAP1 [PMID 1652056, 7982920, 8052307, 9029085, 9307042, 9593664 and 24 more]; AKT1 [PMID 1374684, 1381348, 1652056, 2466336, 2833705, 7543144 and 185 more]; AKT2 [PMID 1374684, 1381348, 1652056, 2466336, 2833705, 7543144 and 149 more]; AKT3 [PMID 1374684, 1381348, 1652056, 2466336, 2833705, 7543144 and 144 more]; APC, ARHGEF4 [PMID 1652056, 7982920, 8052307, 9029085, 9307042, 9593664 and 24 more]; ARAP3 [PMID 1652056, 7982920, 8052307, 9029085, 9307042, 9593664 and 24 more]; ARF6 [PMID 1652056, 7982920, 8052307, 9029085, 9307042, 9593664 and 27 more]; ARFGAP1 [PMID 1708307, 8125934, 8316840, 8903320, 9115251, 9388229 and 14 more]; BRK1, CYFIP2, NCKAP1, WASF2 [PMID 1374684, 1381348, 1652056, 2466336, 2833705, 7543144 and 159 more]; BTK [PMID 1374684, 1381348, 1652056, 2466336, 2833705, 7543144 and 159 more]; CALM1 [PMID 1708307, 8125934, 8316840, 8903320, 9115251, 9398617 and 19 more]; CALM2, CALM3 [PMID 1708307, 8125934, 8316840, 8903320, 9115251, 9398617 and 16 more]; CHN2 [PMID 1708307, 8125934, 8316840, 8903320, 9115251, 9398617 and 14 more]; CYTH1 [PMID 1652056, 7982920, 8052307, 9029085, 9072969, 9307042 and 25 more]; CYTH2 [PMID 1652056, 7982920, 8052307, 9029085, 9072969, 9307042 and 27 more]; CYTH3 [PMID 1652056, 7982920, 8052307, 9029085, 9072969, 9307042 and 28 more]; DOK1 [PMID 1652056, 7982920, 8052307, 9029085, 9307042, 9593664 and 26 more]; EPS8 [PMID 1652056, 7982920, 8052307, 9029085, 9307042, 9593664 and 29 more]; GAB1 [PMID 1374684, 1381348, 1652056, 2466336, 2833705, 7543144 and 147 more]; GSN [PMID 1652056, 7982920, 8052307, 8744948, 9029085, 9307042 and 24 more]; HRAS [PMID 1371879, 1377053, 1379346, 1549362, 1569084, 1652056 and 212 more]; ITK [PMID 1374684, 1381348, 1652056, 2466336, 2833705, 7543144 and 147 more]; KRAS [PMID 1371879, 1377053, 1569084, 1708307, 1721591, 1898771 and 128 more]; MTOR [PMID 1652056, 7982920, 8052307, 9029085, 9307042, 9593664 and 27 more]; NFATC2 [PMID 1708307, 8125934, 8316840, 8903320, 9115251, 9398617 and 14 more]; NRAS [PMID 1371879, 1377053, 1379346, 1569084, 1708307, 1721591 and 136 more]; PDPK1 [PMID 1374684, 1381348, 1652056, 2466336, 2833705, 7543144 and 146 more]; PIK3CA [PMID 1652056, 7637810, 7982920, 8052307, 8086421, 8090789 and 32 more].
PDGFB changes the state of PRKCA [PMID 1708307, 8125934, 8316840, 8319594, 8486706, 8903320 and 22 more]; PRKCB, PRKCG [PMID 1708307, 8125934, 8316840, 8319594, 8903320, 9115251 and 16 more]; PRKCD [PMID 1708307, 7935392, 8125934, 8316840, 8319594, 8903320 and 20 more]; PRKCE [PMID 1708307, 7737351, 8125934, 8316840, 8319594, 8486706 and 20 more]; PRKCH [PMID 1708307, 8125934, 8316840, 8319594, 8903320, 9115251 and 14 more]; PRKCQ [PMID 1708307, 3919143, 8125934, 8316840, 8319594, 8903320 and 20 more]; PRRT2 [PMID 1708307, 8125934, 8316840, 8903320, 9115251, 9398617 and 15 more]; RAC1 [PMID 1374684, 1381348, 1652056, 2466336, 2833705, 7543144 and 254 more]; RASGRP1 [PMID 1708307, 8125934, 8316840, 8903320, 9115251, 9398617 and 15 more]; RASGRP2 [PMID 1708307, 8125934, 8316840, 8903320, 9115251, 9398617 and 15 more]; RRAS [PMID 1708307, 8125934, 8316840, 8903320, 9115251, 9228027 and 22 more]; SGK1 [PMID 1652056, 7982920, 8052307, 9029085, 9307042, 9593664 and 25 more]; SOS1 [PMID 1374684, 1381348, 1652056, 2466336, 2833705, 7543144 and 167 more]; TRPC3 [PMID 1708307, 8125934, 8316840, 8903320, 9115251, 9398617 and 14 more]; VAV2 [PMID 1374684, 1381348, 1652056, 2466336, 2833705, 7543144 and 155 more].
PDGFRB changes the state of ABI1 [PMID 1374684, 1381348, 1652056, 2466336, 2833705, 7543144 and 163 more]; ABI2, WASF1 [PMID 1374684, 1381348, 1652056, 2466336, 2833705, 7543144 and 151 more]; ADAP1 [PMID 1652056, 7982920, 8052307, 9029085, 9307042, 9593664 and 24 more]; AKT1 [PMID 1374684, 1381348, 1652056, 2466336, 2833705, 7543144 and 188 more]; AKT2 [PMID 1374684, 1381348, 1652056, 2466336, 2833705, 7543144 and 152 more]; AKT3 [PMID 1374684, 1381348, 1652056, 2466336, 2833705, 7543144 and 147 more]; APC, ARHGEF4 [PMID 1652056, 7982920, 8052307, 9029085, 9307042, 9593664 and 24 more]; ARAP3 [PMID 1652056, 7982920, 8052307, 9029085, 9307042, 9593664 and 24 more]; ARF6 [PMID 1652056, 7982920, 8052307, 9029085, 9307042, 9593664 and 27 more]; ARFGAP1 [PMID 1708307, 8125934, 8316840, 8903320, 9115251, 9388229 and 14 more]; BRK1, CYFIP2, NCKAP1, WASF2 [PMID 1374684, 1381348, 1652056, 2466336, 2833705, 7543144 and 159 more]; BTK [PMID 1374684, 1381348, 1652056, 2466336, 2833705, 7543144 and 159 more]; CALM1, CALM2, CALM3 [PMID 1708307, 8125934, 8316840, 8903320, 9115251, 9398617 and 16 more]; CHN2 [PMID 1708307, 8125934, 8316840, 8903320, 9115251, 9398617 and 14 more]; CYTH1 [PMID 1652056, 7982920, 8052307, 9029085, 9072969, 9307042 and 25 more]; CYTH2 [PMID 1652056, 7982920, 8052307, 9029085, 9072969, 9307042 and 27 more]; CYTH3 [PMID 1652056, 7982920, 8052307, 9029085, 9072969, 9307042 and 28 more]; DOK1 [PMID 1652056, 7982920, 8052307, 9029085, 9307042, 9593664 and 26 more]; EPS8 [PMID 1652056, 7982920, 8052307, 9029085, 9307042, 9593664 and 29 more]; GAB1 [PMID 1374684, 1381348, 1652056, 2466336, 2833705, 7543144 and 147 more]; GSN [PMID 1652056, 7982920, 8052307, 8744948, 9029085, 9307042 and 24 more]; HRAS [PMID 1371879, 1377053, 1379346, 1549362, 1569084, 1652056 and 214 more]; ITK [PMID 1374684, 1381348, 1652056, 2466336, 2833705, 7543144 and 147 more]; KRAS [PMID 1371879, 1377053, 1569084, 1708307, 1721591, 1898771 and 128 more]; MTOR [PMID 1652056, 7982920, 8052307, 9029085, 9307042, 9593664 and 27 more]; NFATC2 [PMID 1708307, 8125934, 8316840, 8903320, 9115251, 9398617 and 14 more]; NRAS [PMID 1371879, 1377053, 1379346, 1569084, 1708307, 1721591 and 136 more]; PDPK1 [PMID 1374684, 1381348, 1652056, 2466336, 2833705, 7543144 and 146 more]; PIK3CA [PMID 1652056, 7637810, 7982920, 8052307, 8086421, 8090789 and 32 more]; PRKCA [PMID 1708307, 8125934, 8316840, 8319594, 8486706, 8903320 and 22 more].
PDGFRB changes the state of PRKCB, PRKCG [PMID 1708307, 8125934, 8316840, 8319594, 8903320, 9115251 and 16 more]; PRKCD [PMID 1708307, 7935392, 8125934, 8316840, 8319594, 8903320 and 20 more]; PRKCE [PMID 1708307, 7737351, 8125934, 8316840, 8319594, 8486706 and 20 more]; PRKCH [PMID 1708307, 8125934, 8316840, 8319594, 8903320, 9115251 and 14 more]; PRKCQ [PMID 1708307, 3919143, 8125934, 8316840, 8319594, 8903320 and 20 more]; PRRT2 [PMID 1708307, 8125934, 8316840, 8903320, 9115251, 9398617 and 15 more]; RAC1 [PMID 1374684, 1381348, 1652056, 2466336, 2833705, 7543144 and 254 more]; RASGRP1 [PMID 1708307, 8125934, 8316840, 8903320, 9115251, 9398617 and 15 more]; RASGRP2 [PMID 1708307, 8125934, 8316840, 8903320, 9115251, 9398617 and 15 more]; RRAS [PMID 1708307, 8125934, 8316840, 8903320, 9115251, 9228027 and 22 more]; SGK1 [PMID 1652056, 7982920, 8052307, 9029085, 9307042, 9593664 and 25 more]; SOS1 [PMID 1374684, 1381348, 1652056, 2466336, 2833705, 7543144 and 167 more]; TRPC3 [PMID 1708307, 8125934, 8316840, 8903320, 9115251, 9398617 and 14 more]; VAV2 [PMID 1374684, 1381348, 1652056, 2466336, 2833705, 7543144 and 155 more].
PDPK1 changes the state of AKT1 [PMID 7637810, 8524413, 8617294, 8978681, 9065430, 9094314 and 1405 more].
PIK3CA changes the state of ABI1 [PMID 1374684, 1381348, 1652056, 2466336, 2833705, 7543144 and 164 more]; ABI2, WASF1 [PMID 1374684, 1381348, 1652056, 2466336, 2833705, 7543144 and 152 more]; ADAP1 [PMID 1652056, 7982920, 8052307, 8744948, 9029085, 9307042 and 26 more]; AKT1 [PMID 1374684, 1381348, 1652056, 2466336, 2833705, 7543144 and 701 more]; AKT2 [PMID 1374684, 1381348, 1652056, 2466336, 2833705, 7543144 and 152 more]; AKT3 [PMID 1374684, 1381348, 1652056, 2466336, 2833705, 7543144 and 145 more]; APC, ARHGEF4 [PMID 1652056, 7982920, 8052307, 8744948, 9029085, 9307042 and 26 more]; ARAP3 [PMID 1652056, 7982920, 8052307, 8744948, 9029085, 9307042 and 26 more]; ARF6 [PMID 1652056, 7982920, 8052307, 8744948, 9029085, 9307042 and 40 more]; BRK1, CYFIP2, NCKAP1, WASF2 [PMID 1374684, 1381348, 1652056, 2466336, 2833705, 7543144 and 160 more]; BTK [PMID 1374684, 1381348, 1652056, 2466336, 2833705, 7543144 and 164 more]; CYTH1 [PMID 1652056, 7982920, 8052307, 8744948, 9029085, 9072969 and 27 more]; CYTH2 [PMID 1652056, 7982920, 8052307, 8744948, 9029085, 9072969 and 29 more]; CYTH3 [PMID 1652056, 7982920, 8052307, 8744948, 9029085, 9072969 and 30 more]; DOK1 [PMID 1652056, 7982920, 8052307, 8744948, 9029085, 9307042 and 27 more]; EPS8 [PMID 1652056, 7982920, 8052307, 8744948, 9029085, 9307042 and 31 more]; GAB1 [PMID 1374684, 1381348, 1652056, 2466336, 2833705, 7543144 and 148 more]; GSN [PMID 1652056, 7982920, 8052307, 8744948, 9029085, 9307042 and 25 more]; HRAS [PMID 1549362, 1652056, 2116237, 2121370, 2833817, 7637787 and 57 more]; ITK [PMID 1374684, 1381348, 1652056, 2466336, 2833705, 7543144 and 148 more]; MTOR [PMID 1652056, 7982920, 8052307, 8744948, 9029085, 9307042 and 29 more]; PDPK1 [PMID 1374684, 1381348, 1652056, 2466336, 2833705, 7543144 and 148 more]; RAC1 [PMID 1374684, 1381348, 1652056, 2466336, 2833705, 7543144 and 277 more]; SGK1 [PMID 1652056, 7982920, 8052307, 8744948, 9029085, 9307042 and 27 more]; SOS1 [PMID 1374684, 1381348, 1652056, 2466336, 2833705, 7543144 and 168 more]; VAV2 [PMID 1374684, 1381348, 1652056, 2466336, 2833705, 7543144 and 157 more].


Pathway: IL8- and CXCR2-mediated signaling events